Text mining of the figure suggests these Homo sapiens genes: ACTA1, ACTA2, ACTG1, ACTB, ACTC1, ACTG2, GEMIN2

Caption: Posttranslational modifications and interactions of LysM-RLKs determine symbiotic outcome. A, General themes of receptor regulation and activation towards symbiosis signaling. B, Known regulators of receptors. Signal cascades downstream of RLKs is best understood in Lotus japonicus (Lj)and Medicago truncatula (Mt). Nod-factor perception by LjNFR1/5/e complexes activate phosphorylation cascades and transduces signals to LjNiCK4, which then accumulates in the nucleus, positively regulating nodule organogenesis via an unknown mechanism. SYMRK activation can also directly activate transcription (e.g. via LjSIP1 to activate LjNIN expression) or suppress MAPK signalling (via LjSIP2). RLKs are also regulated by ubiquitination (such regulators denoted in gray), which may target RLKs to degradation via the 26S proteasome (e.g. MtPUB2), or alter RLK interactions/localization (e.g. LjSINA4, MtPUB1). Equally, they can be either positive or negative regulators of symbioses. Lotus PUB13, SINA4, and SIE3 and Medicago PUB1 and PUB2 are E3 ubiquitin ligases, but can either promote or suppress symbiosis. Deubiquitination of K63-linked ubiquitin chains by LjAMSH1 is also required to coordinate infection and nodule organogenesis; although the differentially ubiquitinated targets are not clear. In Medicago, MtDMI2 was proposed to activate MtHMGR1 and hence the mevalonate pathway to produce a secondary messenger linking plasma membrane activation to perinuclear Ca2+-oscillations; however genetic data is still elusive. Cell biology and genetics also revealed that creation of nanodomains as potential signaling clusters are instrumental for infection. MtFLOT2/4 and actin are primary nucleation sites, stabilising MtLYK3 while symbiosis-induced MtSYMREM1can further recruit MtNFP, DMI2 to the cluster. With the numerous possible downstream signals, how each of these pathways are activated in space and time and controlled during symbiosis will be important to fully understand the signaling processes in both RNS and AMS.
Paper: Receptor-Like Kinases Sustain Symbiotic Scrutiny. Chai Hao Chiu, et al. Plant Physiol. 2020 Apr;182(4):1597-1612. PMC7140970, F2
Pathway figure: Posttranslational modifications and interactions of LysM-RLKs determine symbiotic outcome
